Doxepin
Aedes aegypti, Comparative Toxicogenomics Database, MeSH D004316

Interactions in context:
- Doxepin inhibits the reaction [Dopamine results in increased activity of DOP1R2 protein] (PMID 22292096)
- Doxepin inhibits the reaction [[Dopamine results in increased activity of DOP1R2 protein] which results in increased abundance of Cyclic AMP] (PMID 22292096)
